Organism: Methylorubrum extorquens (strain PA1) (Methylobacterium extorquens)

Sub-pathway: malonyl-CoA from acetyl-CoA
Step 1 of 1: Acetyl-coenzyme A carboxylase carboxyl transferase subunit beta, gene accD (Mext_4445), UniProt A9VWE8, EC 2.1.3.15
  N(6)-carboxybiotinyl-L-lysyl-[protein] + acetyl-CoA = N(6)-biotinyl-L-lysyl-[protein] + malonyl-CoA [RHEA:54728]
  Location: Cytoplasm
  Evidence for the pathway: by sequence model

Pathway: malonyl-CoA biosynthesis (lipid metabolism) in Methylorubrum extorquens (strain PA1) (Methylobacterium extorquens).
